Curated chemical-gene interactions, Comparative Toxicogenomics Database
Organism: Mus musculus

The compound results in decreased expression of mRNA:
- Il4, Il5 (PMID 32284261)

The compound results in decreased secretion of protein:
- Il4, Il5 (PMID 32284261)

Effects on cell and tissue processes:
- the compound results in decreased eosinophil extravasation, in Lung, Eosinophils (PMID 32284261)

Compound: isosilybin A (MeSH C523198)
